Organism: Rhodobacterales
Source: RegPrecise 3
Regulator type: Transcription factor
Regulation mode: activator
Genomes: Rhodobacter sphaeroides 2.4.1 (10 genes); Roseovarius sp. 217 (12 genes); Rhodobacterales bacterium HTCC2654 (18 genes)
Most common sites: AGTTGCGGGATCGCAACG, CGTTGCGATCCCGCAACT, ATTTGCGGCAGCACAATG, CATTGTGCTGCCGCAAAT, GTTTGTTGCAGCGCAATG, CATTGCGCTGCAACAAAC

Regulated gene orthologs, most conserved first:
- DUF1858 (hypothetical protein): 3 of 3 genomes (RSP_0325, ROS217_10032, RB2654_12774)
- norC (Nitric-oxide reductase subunit C (EC 1.7.99.7)): 3 of 3 genomes (RSP_0324, ROS217_10037, RB2654_12779)
- norB (Nitric-oxide reductase subunit B (EC 1.7.99.7)): 3 of 3 genomes (RSP_0323, ROS217_10042, RB2654_12784)
- norQ (Nitric oxide reductase activation protein NorQ): 3 of 3 genomes (RSP_0322, ROS217_10047, RB2654_12789)
- norD (Nitric oxide reductase activation protein NorD): 3 of 3 genomes (RSP_0321, ROS217_10052, RB2654_12794)
- nnrT (hypothetical protein): 3 of 3 genomes (RSP_0320, ROS217_10057, RB2654_12799)
- nnrR (Nitric oxide responding transcriptional regulator NnrR, Crp family): 3 of 3 genomes (RSP_0327, ROS217_10027, RB2654_12769)
- nnrS (NnrS protein involved in response to NO): 2 of 3 genomes (RSP_0328, RB2654_12759)
- COG3794 (Pseudoazurin precursor): 2 of 3 genomes (ROS217_10022, RB2654_12764)
- nirK (Copper-containing nitrite reductase (EC 1.7.2.1)): 2 of 3 genomes (ROS217_10017, RB2654_12814)
- nirV (Nitrite reductase accessory protein NirV): 2 of 3 genomes (ROS217_10012, RB2654_12809)
- nnrU (NnrU family protein, required for expression of nitric oxide and nitrite reductases (Nir and Nor)): 1 of 3 genomes (RSP_0318)
- nosR (Nitrous oxide reductase maturation protein NosR): 1 of 3 genomes (RB2654_12849)
- nosZ (Nitrous-oxide reductase (EC 1.7.99.6)): 1 of 3 genomes (RB2654_12844)
- nosD (Nitrous oxide reductase maturation protein NosD): 1 of 3 genomes (RB2654_12839)
- nosF (Nitrous oxide reductase maturation protein NosF (ATPase)): 1 of 3 genomes (RB2654_12834)
- nosY (Nitrous oxide reductase maturation transmembrane protein NosY): 1 of 3 genomes (RB2654_12829)
- nosL (Nitrous oxide reductase maturation protein, outer-membrane lipoprotein NosL): 1 of 3 genomes (RB2654_12824)
- nosX (Nitrous oxide reductase maturation periplasmic protein NosX): 1 of 3 genomes (RB2654_12819)

Regulog: NnrR - Rhodobacterales
Biological process: Denitrification
Effector: Nitric oxide
Regulator family: CRP
